Data on one enzyme class from the literature (BRENDA) (part 2 of 6)
Variants in Homo sapiens: sequence analysis of the PHGDH promoter region exhibits several putative transcription factor binding sites for NF-Y, Sp1, GATA-1, p53, AP2, and AP1, with no TATA-box motif at an appropriate position. Transfection of a series of deletion constructs of the promoter region into HeLa cells reveals that the core positive promoter activity resides in the -276 to +1, which contains two GC-motifs for binding Sp1 and one CCAAT-motif for NF-Y. Mutational analysis and electrophoretic mobility shift assay indicates that both the proximal GC-motif and CCAAT-motif are crucial for full induction of the promoter activity [Jun 2008]; A373T (naturally occuring mutation located in the nucleotide binding and regulatory domains of 3-PGDH, the mutation does not affect steady-state expression, protein stability, and protein degradation rates, the mutant is almost catalytically inactive) [Tabatabaie 2009]; G377S (naturally occuring mutation located in the nucleotide binding and regulatory domains of 3-PGDH, the mutation does not affect steady-state expression, protein stability, and protein degradation rates, the mutant is almost catalytically inactive) [Tabatabaie 2009]; p.G238fsX is a naturally occuring frameshift mutation, the mutant is almost catalytically inactive with a 4fold increased Km for 3-phosphohydroxypyruvate [Tabatabaie 2009]; R135W (naturally occuring mutation located in the nucleotide binding and regulatory domains of 3-PGDH, the mutation does not affect steady-state expression, protein stability, and protein degradation rates, the mutant is almost catalytically inactive) [Tabatabaie 2009]; V261M (naturally occuring mutation located in the nucleotide binding and regulatory domains of 3-PGDH, the mutation does not affect steady-state expression, protein stability, and protein degradation rates, the mutant is almost catalytically inactive) [Tabatabaie 2009]; V425M (naturally occuring mutation in the carboxy-terminal regulatory domain, leads to 3-PGDH deficiency, the mutant is almost catalytically inactive) [Tabatabaie 2009]; V490M (naturally occuring mutation in the carboxy-terminal regulatory domain, leads to 3-PGDH deficiency, the mutant is almost catalytically inactive) [Tabatabaie 2009]
Subunits in Homo sapiens: homotetramer (4 * 56800) [Tabatabaie 2009]; each subunit consists of three distinct domains: a cofactor or nucleotide binding domain, a substrate binding domain, and a regulatory domain. Structural molecular modeling of mutant enzymes, overview [Tabatabaie 2009]; homotetramer (4 * 57200, calculated from amino acid sequence) [Xu 2015b]; dimer [Unterlass 2017]
Molecular weight in Homo sapiens: 56800 Da (4 * 56800) [Tabatabaie 2009]; 57200 Da [Xu 2015b]; 207300 Da (analytical ultracentrifugation) [Xu 2015b]
pH optimum in Homo sapiens: 7.1 (assay at) [Tabatabaie 2009]
Temperature optimum in Homo sapiens: 25 °C (assay at) [Tabatabaie 2009]
Crystal structure in Homo sapiens: sitting drop vapour diffusion method, cocrystal structure of catalytic subunit of the enzyme (PHGDHs) with NAD+ and L-tartrate reveals a domain movement upon substrate binding [Unterlass 2017]
Cloning in Homo sapiens: gene PHGDH consists of 12 exons and maps to chromosome 1p12, enzyme expression analysis in fibroblasts, transient overexpression of FLAG-tagged wild-type and mutant enzymes in HEK-293 cells [Tabatabaie 2009]; expressed in HEK-293T cells [Fan 2015]; expressed in Escherichia coli BL21(DE3) cells [Xu 2015b]; expression in Escherichia coli Rosetta (DE3) pLysS competent cells [Zhao 2020]
Purification in Homo sapiens: Talon cobalt based immobilized metal affinity column chromatography [Xu 2015b]
Application in Homo sapiens: molecular biology (results demonstrate that the promoter activity of the human PHGDH gene is positively regulated by the action of transcription factors Sp1 and NF-Y) [Jun 2008]
Reaction and mechanism in Escherichia coli: 3-phospho-D-glycerate + NAD+ = 3-phosphooxypyruvate + NADH + H+ (model for catalytic mechanism) [Schuller 1995, Grant 2001]; 3-phospho-D-glycerate + NAD+ = 3-phosphooxypyruvate + NADH + H+ (member of the 2-hydroxyacid dehydrogenases family, whereof only the enzymes from E. coli and Pisum sativum utilize phosphorylated substrates and transfer the hydride ion to the A-site of NAD+, uses also alpha-ketoglutarate as substrate) [Zhao 1996]; 3-phospho-D-glycerate + NAD+ = 3-phosphooxypyruvate + NADH + H+ (regulation model with effector L-serine, member of the D-2-hydroxyacid dehydrogenases, D-isomer substrate specific, overview of related enzymes from other species) [Grant 1996]
Natural substrates and products in Escherichia coli: 3-phosphoglycerate + NAD+ <=> 3-phosphohydroxypyruvate + NADH (first enzyme in metabolic sequence of synthesis of serine from 3-phosphoglycerate) [Tobey 1986, Schuller 1995]; 3-phosphoglycerate + NAD+ <=> 3-phosphohydroxypyruvate + NADH (allosteric inhibition by L-serine, L-serine regulates the pathway of serine biosynthesis by end product inhibition interacting with His344, Asn346 and Asn364, 1 serine binds per subunit) [Zhao 1996, Grant 1996, Al-Rabiee 1996]; 3-phosphoglycerate + NAD+ <=> 3-phosphohydroxypyruvate + NADH [Grant 1999]; 3-phospho-D-glycerate + NAD+ -> 3-phosphohydroxypyruvate + NADH (first step in biosynthesis of L-serine, the enzyme contains an ACT domain, which is involved in the allosteric regulation mechanism, residue W139 is involved) [Liberles 2005, Grant 2005]; 3-phospho-D-glycerate + NAD+ -> 3-phosphohydroxypyruvate + NADH (first step in biosynthesis of L-serine, Vmax regulation through domain and subunit changes, overview) [Thompson 2005]; 3-phospho-D-glycerate + NAD+ -> 3-phosphonooxypyruvate + NADH + H+ [Deng 2016, Wang 2014]; 3-phospho-D-glycerate + NAD+ <=> 3-phosphooxypyruvate + NADH + H+ (first step of L-serine biosynthesis) [Xu 2019]; 3-phospho-D-glycerate + NAD+ -> 3-phosphooxypyruvate + NADH + H+ (enzyme in the L-serine biosynthetic pathway) [Grant 2018]
Substrates and products in Escherichia coli: 3-phospho-D-glycerate + NAD+ -> 3-phosphohydroxypyruvate + NADH [Sugimoto 1968, Pizer 1971]; 3-phosphoglycerate + NAD+ <=> 3-phosphohydroxypyruvate + NADH (reduction of hydroxypyruvate-phosphate is faster than oxidation of phosphoglycerate) [Sugimoto 1968]; 3-phosphoglycerate + NAD+ <=> 3-phosphohydroxypyruvate + NADH [Pizer 1971, Winicov 1975, Tobey 1986, Schuller 1995, Zhao 1996, Grant 1996, Al-Rabiee 1996, Grant 2001]; alpha-ketoglutarate + NADH <=> 2-hydroxyglutaric acid + NAD+ (product: both D- and L-isomer serve as substrate for the reverse reaction, but L-isomer is a poor substrate and probably due to contamination) [Zhao 1996]; alpha-ketoglutarate + NADH <=> 2-hydroxyglutaric acid + NAD+ [Grant 1999]; alpha-ketoglutarate + NADH -> 2-hydroxyglutaric acid + NAD+ [Grant 2002, Dey 2007]; 3-phospho-D-glycerate + NAD+ -> 3-phosphohydroxypyruvate + NADH (D-isomer-specific) [Liberles 2005, Grant 2005]; 2-oxoglutarate + NADH + H+ -> 2-hydroxyglutarate + NAD+ [Thompson 2005, Burton 2009b]; 3-phospho-D-glycerate + NAD+ <=> 3-phosphohydroxypyruvate + NADH [Thompson 2005]; 2-oxoglutarate + NADH + H+ -> ? [Wang 2014]; 2-oxoglutarate + NADH + H+ -> D-2-hydroxyglutarate + NAD+ [Xu 2019, Grant 2018]; 3-phospho-D-glycerate + NAD+ <=> 3-phosphooxypyruvate + NADH + H+ [Xu 2019, Grant 2018]; 3-phosphooxypyruvate + NADH + H+ <=> 3-phospho-D-glycerate + NAD+ [Xu 2019, Grant 2018]
Cofactors in Escherichia coli: 3-acetylpyridine-NADH (40% as effective as NADH) [Sugimoto 1968, Pizer 1971]; NAD+ [Sugimoto 1968, Pizer 1971, Winicov 1975, Tobey 1986, Schuller 1995, Grant 1996, Al-Rabiee 1996, Grant 2005, Thompson 2005, Deng 2016, Wang 2014, Xu 2019, Grant 2018]; NADH [Sugimoto 1968, Pizer 1971, Tobey 1986, Schuller 1995, Zhao 1996, Grant 1996, Al-Rabiee 1996, Thompson 2005, Burton 2009b, Wang 2014, Xu 2019, Grant 2018]; deamino-NADH (as effective as NADH) [Pizer 1971]; NADPH (8% as effective as NADH) [Pizer 1971]; NADH (A-stereospecific for NADH) [Winicov 1975]; NAD+ (hydride ion is transferred to A-site) [Zhao 1996]; NADH (binding of 4 NADH per tetrameric enzyme, negative cooperativity in NADH binding) [Grant 2002]; NAD+ (cofactor binding structure) [Liberles 2005]
Inhibitors (-) in Escherichia coli: amino acids [Sugimoto 1968, Grant 1996, Al-Rabiee 1996]; iodoacetate [Sugimoto 1968]; L-alanine [Sugimoto 1968]; L-allothreonine [Sugimoto 1968]; L-homoserine [Sugimoto 1968]; L-serine (50% inhibition at 0.005 mM and pH 7.5) [Sugimoto 1968]; L-threonine [Sugimoto 1968]; N-ethylmaleimide [Sugimoto 1968]; NADH (inhibition of phosphoglycerate oxidation) [Sugimoto 1968]; Ag+ (inhibition can be overcome by addition of dithiothreitol) [Pizer 1971]; L-serine (inhibition of enzyme from E. coli, Salmonella typhimurium and Haemophilus influenzae, not of mammalian enzyme, inhibition in both reaction directions) [Pizer 1971]; Mercurials (inhibition can be overcome by addition of dithiothreitol) [Pizer 1971]; 3-phosphoglycerate [Zhao 1996]; glycine [Zhao 1996]; hydroxyglutarate (product inhibition of the alpha-ketoglutarate reduction) [Zhao 1996]; L-serine (allosteric inhibition, regulates the pathway of serine biosynthesis by end product inhibition interacting with His344, Asn346 and Asn364) [Zhao 1996, Grant 1996]; (R)-2-amino-1-propanol (slightly) [Al-Rabiee 1996]; beta-Alanine (slightly) [Al-Rabiee 1996]; glycine (mutants show less to no inhibition) [Al-Rabiee 1996]; L-alanine (native enzyme and mutant H344A) [Al-Rabiee 1996]; L-serine (50% inhibition at 0.008 mM L-serine; allosteric inhibition, regulates the pathway of serine biosynthesis by end product inhibition interacting with His344, Asn346 and Asn364) [Al-Rabiee 1996]; L-serine (sigmoidal binding curve with mutant G294V/G336V, mutants with decreased sensitivity to serine) [Grant 2001]; L-serine [Grant 1999, Dey 2007, Grant 2011]; L-Ser (binding of the inhibitor to the apoenzyme displays positive cooperativity in the binding of the first two serine molecules and negative cooperativity in the binding of the last two serine molecules. At least two NADH-induced conformational forms of the enzyme bind the inhibitor in the physiological range. Successive binding of NADH to the enzyme results in an increase in the affinity for the first inhibitor ligand bound and a lessening of both the positive and negative cooperativity of inhibitor binding) [Grant 2002]; L-serine (feedback regulation, positive and negative cooperativity in absence of NADH, positive in presence of NADH, overview) [Liberles 2005]; the enzyme contains an ACT domain, which is involved in the allosteric regulation mechanism [Liberles 2005]; L-serine (the enzyme contains an ACT regulatory domain which binds L-serine for feedback regulation, binding site lies around residues H344-N364) [Grant 2005]
Inhibitors (-) in Escherichia coli: L-serine (physiological inhibitor, exerts its effect on at least two steps in the kinetic mechanism. There is a small but significant effect on the dissociation constant of NADH, increasing the Kd to 5 and 23 microM from 0.6 and 9 microM, respectively, for the two sets of sites in the enzyme. After the second substrate is added, serine reduces the amplitude of the signal without a significant effect on the observed rate constants for binding. The serine concentration that reduces the amplitude by 50% is equal to the K0.5 for serine inhibition. Serine binding eliminates a conformational change subsequent to substrate binding by formation of a dead-end quaternary complex consisting of enzyme, coenzyme, substrate, and effector. The rate data conform to a model in which serine can bind to two forms of the enzyme with different affinities) [Burton 2009b]; 2-methyl-N-(2-[[(2E)-2-[2-[(2-nitrobenzyl)oxy]benzylidene]hydrazinyl]carbonyl]phenyl)benzamide [Wang 2014]; 4-(5-[(Z)-[1-(3,4-dimethylphenyl)-3,5-dioxopyrazolidin-4-ylidene]methyl]furan-2-yl)-N-(1,3-thiazol-2-yl)benzenesulfonamide [Wang 2014]; 4-[(3,5-dioxo-1,2,6-thiadiazinan-4-ylidene)methyl]phenyl 2,3-diphenylquinoxaline-6-carboxylate [Wang 2014]; L-serine (potent inhibitor) [Grant 2018]
IC50 in Escherichia coli: 0.0348 mM for 4-[(3,5-dioxo-1,2,6-thiadiazinan-4-ylidene)methyl]phenyl 2,3-diphenylquinoxaline-6-carboxylate (at pH 7.5 and 25°C) [Wang 2014]; 0.058 mM for 4-(5-[(Z)-[1-(3,4-dimethylphenyl)-3,5-dioxopyrazolidin-4-ylidene]methyl]furan-2-yl)-N-(1,3-thiazol-2-yl)benzenesulfonamide (at pH 7.5 and 25°C) [Wang 2014]; 0.131 mM for 2-methyl-N-(2-[[(2E)-2-[2-[(2-nitrobenzyl)oxy]benzylidene]hydrazinyl]carbonyl]phenyl)benzamide (at pH 7.5 and 25°C) [Wang 2014]
KM in Escherichia coli: 0.008 mM for NAD+ [Sugimoto 1968]; 1.1 mM for D-3-phosphoglycerate (Km at pH 7.5 is lower than at pH 8.8) [Sugimoto 1968]; 0.0013 mM for 3-phosphohydroxypyruvate (Km at pH 7.5 is lower than at pH 8.8) [Pizer 1971]; 0.0078 mM for NAD+ (Km at pH 7.5 is lower than at pH 8.8) [Pizer 1971]; 1.1 mM for D-3-phosphoglycerate [Pizer 1971]; 0.0032 mM for 3-phosphohydroxypyruvate (apparent) [Zhao 1996]; 0.088 mM for alpha-ketoglutarate (apparent) [Zhao 1996]; 0.038 mM for alpha-ketoglutarate (apparent, double mutant H344A/N364A) [Al-Rabiee 1996]; 0.042 mM for alpha-ketoglutarate (apparent) [Al-Rabiee 1996]; 0.044 mM for alpha-ketoglutarate (apparent, mutant N346A) [Al-Rabiee 1996]; 0.19 mM for 3-phospho-D-glycerate (pH 7.5, mutant G336V) [Grant 2005]; 0.23 mM for 3-phospho-D-glycerate (pH 7.5, mutant H344A) [Grant 2005]; 0.26 mM for 3-phospho-D-glycerate (pH 7.5, mutant A144V) [Grant 2005]; 0.28 mM for 3-phospho-D-glycerate (pH 7.5, mutant E387A) [Grant 2005]; 0.29 mM for 3-phospho-D-glycerate (pH 7.5, mutant N364A) [Grant 2005]; 0.3 mM for 3-phospho-D-glycerate (pH 7.5, mutant E302A) [Grant 2005]; 0.33 mM for 3-phospho-D-glycerate (pH 7.5, mutant R338A) [Grant 2005]; 0.35 mM for 3-phospho-D-glycerate (pH 7.5, mutants A374V and D386A) [Grant 2005]; 0.39 mM for 3-phospho-D-glycerate (pH 7.5, mutant N346A) [Grant 2005]; 0.45 mM for 3-phospho-D-glycerate (pH 7.5, mutant R347A) [Grant 2005]; 0.47 mM for 3-phospho-D-glycerate (pH 7.5, mutant Q361A) [Grant 2005]; 0.49 mM for 3-phospho-D-glycerate (pH 7.5, wild-type enzyme and mutant Q375A) [Grant 2005]; 0.58 mM for 3-phospho-D-glycerate (pH 7.5, mutant P348A) [Grant 2005]; 0.63 mM for 3-phospho-D-glycerate (pH 7.5, mutant S316A) [Grant 2005]; 0.64 mM for 3-phospho-D-glycerate (pH 7.5, mutant G337V) [Grant 2005]; 0.66 mM for 3-phospho-D-glycerate (pH 7.5, mutant E360A) [Grant 2005]; 0.68 mM for 3-phospho-D-glycerate (pH 7.5, mutants S323A and G362V) [Grant 2005]; 0.69 mM for 3-phospho-D-glycerate (pH 7.5, mutant G349V) [Grant 2005]; 0.72 mM for 3-phospho-D-glycerate (pH 7.5, mutant S373A) [Grant 2005]; 0.76 mM for 3-phospho-D-glycerate (pH 7.5, mutant E345A) [Grant 2005]; 0.79 mM for 3-phospho-D-glycerate (pH 7.5, mutant H335A) [Grant 2005]; 0.97 mM for 3-phospho-D-glycerate (pH 7.5, mutant S107A) [Grant 2005]; 1.19 mM for 3-phospho-D-glycerate (pH 7.5, mutant A143V) [Grant 2005]; 1.37 mM for 3-phospho-D-glycerate (pH 7.5, mutant S296A) [Grant 2005]; 1.41 mM for 3-phospho-D-glycerate (pH 7.5, mutants Q298A and N303A) [Grant 2005]
KM in Escherichia coli: 1.6 mM for 3-phospho-D-glycerate (pH 7.5, mutant D317A) [Grant 2005]; 1.77 mM for 3-phospho-D-glycerate (pH 7.5, mutant E307A) [Grant 2005]; 1.99 mM for 3-phospho-D-glycerate (pH 7.5, mutant E299A) [Grant 2005]; 4.33 mM for 3-phospho-D-glycerate (pH 7.5, mutant S111A) [Grant 2005]; 4.78 mM for 3-phospho-D-glycerate (pH 7.5, mutant Q301A) [Grant 2005]; 6.6 mM for 3-phospho-D-glycerate (pH 7.5, mutant S107A/S111A) [Grant 2005]; 7.2 mM for 3-phospho-D-glycerate (pH 7.5, mutant G145V) [Grant 2005]; 12 mM for 3-phospho-D-glycerate (pH 7.5, mutant K311A) [Grant 2005]; 13.1 mM for 3-phospho-D-glycerate (pH 7.5, mutant N303A/K311A) [Grant 2005]; 16.9 mM for 3-phospho-D-glycerate (pH 7.5, mutant T297A) [Grant 2005]; 29.1 mM for 3-phospho-D-glycerate (pH 7.5, mutant K141A) [Grant 2005]; 320 mM for 3-phospho-D-glycerate (pH 7.5, mutant S111A/K311A) [Grant 2005]; 0.068 mM for 3-phosphooxypyruvate (wild-type enzyme, pH 7.0, temperature not specified in the publication) [Xu 2019]; 0.081 mM for 3-phosphooxypyruvate (mutant enzyme K141R, pH 7.0, temperature not specified in the publication) [Xu 2019]; 0.45 mM for 2-oxoglutarate (wild-type enzyme, pH 7.0, temperature not specified in the publication) [Xu 2019]; 5 mM for 2-oxoglutarate (mutant enzyme K141R, pH 7.0, temperature not specified in the publication) [Xu 2019]; 0.0032 mM for 3-phosphooxypyruvate (pH and temperature not specified in the publication) [Grant 2018]; 0.088 mM for 2-oxoglutarate (pH and temperature not specified in the publication) [Grant 2018]; 0.4 mM for D-2-hydroxyglutarate (pH and temperature not specified in the publication) [Grant 2018]; 1.2 mM for 3-phospho-D-glycerate (pH and temperature not specified in the publication) [Grant 2018]
kcat in Escherichia coli: 0.463 s-1 for 3-phosphohydroxypyruvate (apparent) [Zhao 1996]; 0.555 s-1 for alpha-ketoglutarate (apparent) [Zhao 1996]; 0.128 s-1 for alpha-ketoglutarate [Al-Rabiee 1996]; 0.137 s-1 for alpha-ketoglutarate (double mutant H344A/N364A) [Al-Rabiee 1996]; 0.32 s-1 for alpha-ketoglutarate (mutant N346A) [Al-Rabiee 1996]; 3.2 s-1 for 3-phospho-D-glycerate (pH 7.5, mutant K141A) [Grant 2005]; 4.2 s-1 for 3-phospho-D-glycerate (pH 7.5, mutant S111A/K311A) [Grant 2005]; 4.6 s-1 for 3-phospho-D-glycerate (pH 7.5, mutant D317A) [Grant 2005]; 4.9 s-1 for 3-phospho-D-glycerate (pH 7.5, mutants E299A and G337V) [Grant 2005]; 5.2 s-1 for 3-phospho-D-glycerate (pH 7.5, mutant K311A) [Grant 2005]; 5.8 s-1 for 3-phospho-D-glycerate (pH 7.5, mutant R338A) [Grant 2005]; 6 s-1 for 3-phospho-D-glycerate (pH 7.5, mutant G349V) [Grant 2005]; 6.4 s-1 for 3-phospho-D-glycerate (pH 7.5, mutant G362V) [Grant 2005]; 7 s-1 for 3-phospho-D-glycerate (pH 7.5, mutant T297A) [Grant 2005]; 7.4 s-1 for 3-phospho-D-glycerate (pH 7.5, mutant S296A) [Grant 2005]; 7.5 s-1 for 3-phospho-D-glycerate (pH 7.5, mutant S111A) [Grant 2005]; 7.8 s-1 for 3-phospho-D-glycerate (pH 7.5, mutant H335A) [Grant 2005]; 8.6 s-1 for 3-phospho-D-glycerate (pH 7.5, mutant A143V) [Grant 2005]; 8.7 s-1 for 3-phospho-D-glycerate (pH 7.5, mutant G145V) [Grant 2005]; 9 s-1 for 3-phospho-D-glycerate (pH 7.5, mutants S107A and Q361A) [Grant 2005]; 9.3 s-1 for 3-phospho-D-glycerate (pH 7.5, mutant P348A) [Grant 2005]; 9.6 s-1 for 3-phospho-D-glycerate (pH 7.5, mutant N303A/K311A) [Grant 2005]; 9.8 s-1 for 3-phospho-D-glycerate (pH 7.5, mutant H344A) [Grant 2005]; 9.9 s-1 for 3-phospho-D-glycerate (pH 7.5, mutant G336V) [Grant 2005]; 10.6 s-1 for 3-phospho-D-glycerate (pH 7.5, mutant Q301A) [Grant 2005]; 10.8 s-1 for 3-phospho-D-glycerate (pH 7.5, mutant E360A) [Grant 2005]; 11 s-1 for 3-phospho-D-glycerate (pH 7.5, mutant S323A) [Grant 2005]; 11.2 s-1 for 3-phospho-D-glycerate (pH 7.5, mutant E302A) [Grant 2005]; 11.4 s-1 for 3-phospho-D-glycerate (pH 7.5, mutant S107A/S111A) [Grant 2005]; 11.5 s-1 for 3-phospho-D-glycerate (pH 7.5, mutants Q298A and S316A) [Grant 2005]; 11.7 s-1 for 3-phospho-D-glycerate (pH 7.5, mutant A374V) [Grant 2005]; 11.8 s-1 for 3-phospho-D-glycerate (pH 7.5, mutant N364A) [Grant 2005]; 11.9 s-1 for 3-phospho-D-glycerate (pH 7.5, mutant E345A) [Grant 2005]; 11.9 s-1 for 3-phospho-D-glycerate (pH 7.5, mutant S373A) [Grant 2005]; 12.1 s-1 for 3-phospho-D-glycerate (pH 7.5, mutant R347A) [Grant 2005]
kcat in Escherichia coli: 12.3 s-1 for 3-phospho-D-glycerate (pH 7.5, mutant E307A) [Grant 2005]; 12.4 s-1 for 3-phospho-D-glycerate (pH 7.5, mutant N303A) [Grant 2005]; 12.8 s-1 for 3-phospho-D-glycerate (pH 7.5, mutant E387A) [Grant 2005]; 13.1 s-1 for 3-phospho-D-glycerate (pH 7.5, mutant D386A) [Grant 2005]; 13.5 s-1 for 3-phospho-D-glycerate (pH 7.5, wild-type enzyme) [Grant 2005]; 13.8 s-1 for 3-phospho-D-glycerate (pH 7.5, mutant A144V) [Grant 2005]; 14.9 s-1 for 3-phospho-D-glycerate (pH 7.5, mutant N346A) [Grant 2005]; 18.7 s-1 for 3-phospho-D-glycerate (pH 7.5, mutant Q375A) [Grant 2005]; 0.49 s-1 for 2-oxoglutarate (mutant enzyme K141R, pH 7.0, temperature not specified in the publication) [Xu 2019]; 2.1 s-1 for 2-oxoglutarate (wild-type enzyme, pH 7.0, temperature not specified in the publication) [Xu 2019]; 3.1 s-1 for 3-phosphooxypyruvate (wild-type enzyme, pH 7.0, temperature not specified in the publication) [Xu 2019]; 9.6 s-1 for 3-phosphooxypyruvate (mutant enzyme K141R, pH 7.0, temperature not specified in the publication) [Xu 2019]; 0.6 s-1 for 3-phospho-D-glycerate (pH and temperature not specified in the publication) [Grant 2018]; 0.7 s-1 for D-2-hydroxyglutarate (pH and temperature not specified in the publication) [Grant 2018]; 2-8 s-1 for 3-phosphooxypyruvate (pH and temperature not specified in the publication) [Grant 2018]; 12 s-1 for 2-oxoglutarate (pH and temperature not specified in the publication, 12-33/s) [Grant 2018]
kcat/KM in Escherichia coli: 0.98 mM-1 s-1 for 2-oxoglutarate (mutant enzyme K141R, pH 7.0, temperature not specified in the publication) [Xu 2019]; 4.7 mM-1 s-1 for 2-oxoglutarate (wild-type enzyme, pH 7.0, temperature not specified in the publication) [Xu 2019]; 46 mM-1 s-1 for 3-phosphooxypyruvate (wild-type enzyme, pH 7.0, temperature not specified in the publication) [Xu 2019]; 120 mM-1 s-1 for 3-phosphooxypyruvate (mutant enzyme K141R, pH 7.0, temperature not specified in the publication) [Xu 2019]; 0.5 mM-1 s-1 for 3-phospho-D-glycerate (pH and temperature not specified in the publication) [Grant 2018]; 2 mM-1 s-1 for D-2-hydroxyglutarate (pH and temperature not specified in the publication) [Grant 2018]; 400 mM-1 s-1 for 2-oxoglutarate (pH and temperature not specified in the publication) [Grant 2018]; 9000 mM-1 s-1 for 3-phosphooxypyruvate (pH and temperature not specified in the publication) [Grant 2018]
Specific activity in Escherichia coli: 8.7 µmol/min/mg (3-phosphohydroxypyruvate reduction) [Zhao 1996]; 9.7 µmol/min/mg (alpha-ketoglutarate reduction) [Zhao 1996]
Function in Escherichia coli: metabolism (first step of L-serine biosynthesis) [Xu 2019]; metabolism (enzyme in the L-serine biosynthetic pathway) [Grant 2018]
Variants in Escherichia coli: H344A (50% inhibition at 0.8 mM L-serine) [Al-Rabiee 1996]; H344A/N364A (no inhibition by L-serine) [Al-Rabiee 1996]; N346A (50% inhibition at 6 mM L-serine) [Al-Rabiee 1996]; N346A/H344A (no inhibition by L-serine) [Al-Rabiee 1996]; N346A/N364A (no inhibition by L-serine) [Al-Rabiee 1996]; N364A (50% inhibition at 48 mM L-serine) [Al-Rabiee 1996]; diverse mutants with different interaction between the 3 binding domains of each of 4 subunits and modified kinetics [Grant 2001]; diverse mutants with modified active siteand increased Km values [Grant 1999]; A143A (site-directed mutagenesis, mutation of a residue in the Trp-139-loop and the regulatory domain, the mutant shows altered kinetics and reduced activity compared to the wild-type enzyme) [Grant 2005]; A144V (site-directed mutagenesis, mutation of a residue in the Trp-139-loop and the regulatory domain, the mutant shows altered kinetics and reduced activity compared to the wild-type enzyme) [Grant 2005]; A374V (site-directed mutagenesis, mutation of a residue in the Trp-139-loop and the regulatory domain, the mutant shows altered kinetics and reduced activity compared to the wild-type enzyme) [Grant 2005]; D317A (site-directed mutagenesis, mutation of a residue in the polypeptide connecting the substrate binding domain and the regulatory domain, the mutant shows altered kinetics and reduced activity compared to the wild-type enzyme) [Grant 2005]; D386A (site-directed mutagenesis, mutation of a residue in the Trp-139-loop and the regulatory domain, the mutant shows altered kinetics and reduced activity compared to the wild-type enzyme) [Grant 2005]; E299A (site-directed mutagenesis, mutation of a residue in the polypeptide connecting the substrate binding domain and the regulatory domain, the mutant shows altered kinetics and reduced activity compared to the wild-type enzyme) [Grant 2005]; E302A (site-directed mutagenesis, mutation of a residue in the polypeptide connecting the substrate binding domain and the regulatory domain, the mutant shows altered kinetics and reduced activity compared to the wild-type enzyme) [Grant 2005]; E307A (site-directed mutagenesis, mutation of a residue in the polypeptide connecting the substrate binding domain and the regulatory domain, the mutant shows altered kinetics and reduced activity compared to the wild-type enzyme) [Grant 2005]; E345A (site-directed mutagenesis, mutation of a residue in the serine binding site, the mutant shows only slightly altered kinetics and activity compared to the wild-type enzyme) [Grant 2005]
Variants in Escherichia coli: E360A (site-directed mutagenesis, mutation of a residue in the Trp-139-loop and the regulatory domain, the mutant shows altered kinetics and reduced activity compared to the wild-type enzyme) [Grant 2005]; E387A (site-directed mutagenesis, mutation of a residue in the Trp-139-loop and the regulatory domain, the mutant shows altered kinetics and reduced activity compared to the wild-type enzyme) [Grant 2005]; G145V (site-directed mutagenesis, mutation of a residue in the Trp-139-loop and the regulatory domain, the mutant shows altered kinetics and reduced activity compared to the wild-type enzyme) [Grant 2005]; G336V (site-directed mutagenesis, mutation of a residue in the Trp-139-loop and the regulatory domain, the mutant shows altered kinetics and reduced activity compared to the wild-type enzyme) [Grant 2005]; G337V (site-directed mutagenesis, mutation of a residue in the Trp-139-loop and the regulatory domain, the mutant shows altered kinetics and reduced activity compared to the wild-type enzyme) [Grant 2005]; G349V (site-directed mutagenesis, mutation of a residue in the serine binding site, the mutant shows only slightly altered kinetics and activity compared to the wild-type enzyme) [Grant 2005]; G362V (site-directed mutagenesis, mutation of a residue in the Trp-139-loop and the regulatory domain, the mutant shows altered kinetics and reduced activity compared to the wild-type enzyme) [Grant 2005]; H335A (site-directed mutagenesis, mutation of a residue in the Trp-139-loop and the regulatory domain, the mutant shows altered kinetics and reduced activity compared to the wild-type enzyme) [Grant 2005]; H344A (site-directed mutagenesis, mutation of a residue in the serine binding site, the mutant shows only slightly altered kinetics and activity compared to the wild-type enzyme) [Grant 2005]; K141A (site-directed mutagenesis, mutation of a residue in the Trp-139-loop and the regulatory domain, the mutant shows altered kinetics and reduced activity compared to the wild-type enzyme) [Grant 2005]; K311A (site-directed mutagenesis, mutation of a residue in the polypeptide connecting the substrate binding domain and the regulatory domain, the mutant shows altered kinetics and reduced activity compared to the wild-type enzyme) [Grant 2005]; N190A (site-directed mutagenesis, mutation of a residue in the Trp-139-loop and the regulatory domain, no protein expression) [Grant 2005]; N303A (site-directed mutagenesis, mutation of a residue in the polypeptide connecting the substrate binding domain and the regulatory domain, the mutant shows altered kinetics and reduced activity compared to the wild-type enzyme) [Grant 2005]

Enzyme: EC 1.1.1.95: phosphoglycerate dehydrogenase.
Names used in Homo sapiens: 3-phosphoglycerate dehydrogenase [Jun 2008, Tabatabaie 2009, Du 2009, Unterlass 2017]; PGDH [Jun 2008, Xu 2015b, Grant 2018]; D-3-phosphoglycerate dehydrogenase [Furuya 2008, Fan 2015, Xu 2015b, Grant 2018, Zhao 2020]; Phgdh [Furuya 2008, Fan 2015, Rohde 2018, Zhao 2020, Ravez 2017, Unterlass 2017, Spillier 2020]; 3-PGDH [Tabatabaie 2009, Du 2009]; type 1 D-3-phosphoglycerate dehydrogenase [Xu 2015b]
Protein in Escherichia coli: studied in [Sugimoto 1968, Pizer 1971, Winicov 1975, Tobey 1986, Schuller 1995, Zhao 1996, Grant 1996, Al-Rabiee 1996, Grant 2001, Grant 1999, Grant 2002, Grant 2011, Deng 2016]; serA (P0A9T0) [Liberles 2005, Grant 2005, Thompson 2005, Dey 2007, Burton 2009b, Wang 2014, Xu 2019]; C3SVM7 [Grant 2018]

References:
[Sugimoto 1968] Sugimoto, E.; Pizer, L.I. The mechanism of end product inhibition of serine biosynthesis. I. purification and kinetics of phosphoglycerate dehydrogenase (1968), J. Biol. Chem., 243, 2081-2089.
[Pizer 1971] Pizer, L.I.; Sugimoto, E. 3-Phosphoglycerate dehydrogenase (Escherichia coli) (1971), Methods Enzymol., 17B, 325-331.
[Winicov 1975] Winicov, I. Stereospecificity of hydrogen transfer by phosphoglycerate dehydrogenase (1975), Biochim. Biophys. Acta, 397, 288-293.
[Tobey 1986] Tobey, K.L.; Grant, G.A. The nucleotide sequence of the serA gene of Escherichia coli and the amino acid sequence of the encoded protein, D-3-phosphoglycerate dehydrogenase (1986), J. Biol. Chem., 261, 12179-12183.
[Schuller 1995] Schuller, D.J.; Grant, G.A.; Banaszak, L.J. The allosteric ligand site in the Vmax-type cooperative enzyme phosphoglycerate dehydrogenase (1995), Nat. Struct. Biol., 2, 69-76.
[Zhao 1996] Zhao, G.; Winkler, M.E. A novel alpha-ketoglutarate reductase activity of the serA-encoded 3-phosphoglycerate dehydrogenase of Escherichia coli K-12, and its possible implications for human 2-hydroxyglutaric aciduria (1996), J. Bacteriol., 178, 232-239.
[Grant 1996] Grant, G.A.; Schuller, D.J.; Banaszak, L.J. A model for the regulation of D-3-phosphoglycerate dehydrogenase, a Vmax-type allosteric enzyme (1996), Protein Sci., 5, 34-41.
[Al-Rabiee 1996] Al-Rabiee, R.; Zhang, Y.; Grant, G.A. The mechanism of velocity modulated allosteric regulation in D-3-phosphoglycerate dehydrogenase (1996), J. Biol. Chem., 271, 23235-23238.
[Grant 2001] Grant, G.A.; Hu, Z.; Xu, X.L. Amino acid residue mutations uncouple cooperative effects in Escherichia coli D-3-phosphoglycerate dehydrogenase (2001), J. Biol. Chem., 276, 17844-17850.
[Grant 1999] Grant, G.A.; Kim, S.J.; Xu, X.L.; Hu, Z. The contribution of adjacent subunits to the active sites of D-3-phosphoglycerate dehydrogenase (1999), J. Biol. Chem., 274, 5357-5361.
[Grant 2002] Grant, G.A.; Hu, Z.; Xu, X.L. Cofactor binding to Escherichia coli D-3-phosphoglycerate dehydrogenase induces multiple conformations which alter effector binding (2002), J. Biol. Chem., 277, 39548-39553.
[Liberles 2005] Liberles, J.S.; Thorolfsson, M.; Martinez, A. Allosteric mechanisms in ACT domain containing enzymes involved in amino acid metabolism (2005), Amino Acids, 28, 1-12.
[Grant 2005] Grant, G.A.; Hu, Z.; Xu, X.L. Identification of amino acid residues contributing to the mechanism of cooperativity in Escherichia coli D-3-phosphoglycerate dehydrogenase (2005), Biochemistry, 44, 16844-16852.
[Thompson 2005] Thompson, J.R.; Bell, J.K.; Bratt, J.; Grant, G.A.; Banaszak, L.J. Vmax regulation through domain and subunit changes. The active form of phosphoglycerate dehydrogenase (2005), Biochemistry, 44, 5763-5773.
[Jun 2008] Jun, d.o..Y.; Park, H.S.; Lee, J.Y.; Baek, J.Y.; Park, H.K.; Fukui, K.; Kim, Y.H. Positive regulation of promoter activity of human 3-phosphoglycerate dehydrogenase (PHGDH) gene is mediated by transcription factors Sp1 and NF-Y (2008), Gene, 414, 106-114.
[Dey 2007] Dey, S.; Hu, Z.; Xu, X.L.; Sacchettini, J.C.; Grant, G.A. The effect of hinge mutations on effector binding and domain rotation in Escherichia coli D-3-phosphoglycerate dehydrogenase (2007), J. Biol. Chem., 282, 18418-18426.
[Furuya 2008] Furuya, S.; Yoshida, K.; Kawakami, Y.; Yang, J.H.; Sayano, T.; Azuma, N.; Tanaka, H.; Kuhara, S.; Hirabayashi, Y. Inactivation of the 3-phosphoglycerate dehydrogenase gene in mice: changes in gene expression and associated regulatory networks resulting from serine deficiency (2008), Funct. Integr. Genomics, 8, 235-249.
[Tabatabaie 2009] Tabatabaie, L.; de Koning, T.J.; Geboers, A.J.; van den Berg, I.E.; Berger, R.; Klomp, L.W. Novel mutations in 3-phosphoglycerate dehydrogenase (PHGDH) are distributed throughout the protein and result in altered enzyme kinetics (2009), Hum. Mutat., 30, 749-756.
[Du 2009] Du, H.; Vitiello, D.; Sarno, J.; Taylor, H. 3-Phosphoglycerate dehydrogenase (3-PGDH) expression is regulated by HOXA10 in murine endometrium and human endometrial cells (2009), Reproduction, 139, 237-245.
[Burton 2009b] Burton, R.L.; Chen, S.; Xu, X.L.; Grant, G.A. Transient kinetic analysis of the interaction of L-serine with Escherichia coli D-3-phosphoglycerate dehydrogenase reveals the mechanism of V-type regulation and the order of effector binding (2009), Biochemistry, 48, 12242-12251.
[Grant 2011] Grant, G.A. Transient kinetic analysis of L-serine interaction with Escherichia coli D-3-phosphoglycerate dehydrogenase containing amino acid mutations in the hinge regions (2011), Biochemistry, 50, 2900-2906.
[Fan 2015] Fan, J.; Teng, X.; Liu, L.; Mattaini, K.R.; Looper, R.E.; Vander Heiden, M.G.; Rabinowitz, J.D. Human phosphoglycerate dehydrogenase produces the oncometabolite D-2-hydroxyglutarate (2015), ACS Chem. Biol., 10, 510-516.
[Xu 2015b] Xu, X.L.; Chen, S.; Salinas, N.D.; Tolia, N.H.; Grant, G.A. Comparison of type 1 D-3-phosphoglycerate dehydrogenases reveals unique regulation in pathogenic Mycobacteria (2015), Arch. Biochem. Biophys., 570, 32-39.
[Deng 2016] Deng, H.; Chen, C.; Sun, C.; Wei, C. Construction and characterization of Escherichia coli D-3-phosphoglycerate dehydrogenase mutants with feedback-inhibition relief (2016), Chin. J. Biotechnol., 32, 468-477.
[Wang 2014] Wang, Q.; Qi, Y.; Yin, N.; Lai, L. Discovery of novel allosteric effectors based on the predicted allosteric sites for Escherichia coli D-3-phosphoglycerate dehydrogenase (2014), PLoS ONE, 9, e94829.
[Xu 2019] Xu, X.L.; Grant, G.A. Determinants of substrate specificity in D-3-phosphoglycerate dehydrogenase. Conversion of the M. tuberculosis enzyme from one that does not use alpha-ketoglutarate as a substrate to one that does (2019), Arch. Biochem. Biophys., 671, 218-224 .
[Rohde 2018] Rohde, J.M.; Brimacombe, K.R.; Liu, L.; Pacold, M.E.; Yasgar, A.; Cheff, D.M.; Lee, T.D.; Rai, G.; Baljinnyam, B.; Li, Z.; Simeonov, A.; Hall, M.D.; Shen, M.; Sabatini, D.M.; Boxer, M.B. Discovery and optimization of piperazine-1-thiourea-based human phosphoglycerate dehydrogenase inhibitors (2018), Bioorg. Med. Chem., 26, 1727-1739 .
[Grant 2018] Grant, G.A. D-3-Phosphoglycerate dehydrogenase (2018), Front. Mol. Biosci., 5, 110 .
[Zhao 2020] Zhao, X.; Fu, J.; Du, J.; Xu, W. The role of D-3-phosphoglycerate dehydrogenase in Cancer (2020), Int. J. Biol. Sci., 16, 1495-1506 .
[Ravez 2017] Ravez, S.; Corbet, C.; Spillier, Q.; Dutu, A.; Robin, A.D.; Mullarky, E.; Cantley, L.C.; Feron, O.; Frederick, R. alpha-Ketothioamide derivatives a promising tool to interrogate phosphoglycerate dehydrogenase (PHGDH) (2017), J. Med. Chem., 60, 1591-1597 .
[Unterlass 2017] Unterlass, J.E.; Wood, R.J.; Basle, A.; Tucker, J.; Cano, C.; Noble, M.M.E.; Curtin, N.J. Structural insights into the enzymatic activity and potential substrate promiscuity of human 3-phosphoglycerate dehydrogenase (PHGDH) (2017), Oncotarget, 8, 104478-104491 .
[Spillier 2020] Spillier, Q.; Ravez, S.; Unterlass, J.; Corbet, C.; Degavre, C.; Feron, O.; Frederick, R. Structure-activity relationships (SARs) of alpha-ketothioamides as inhibitors of phosphoglycerate dehydrogenase (PHGDH) (2020), Pharmaceuticals, 13, 20 .